Pathway figure: Gene Expression Response of Chronic Lymphocytic Leukemia Cells to IL-4 Is Specific, Depends on ZAP-70 Status and Is Differentially Affected by an NFKB Inhibitor
Paper: The Gene Expression Response of Chronic Lymphocytic Leukemia Cells to IL-4 Is Specific, Depends on ZAP-70 Status and Is Differentially Affected by an NFκB Inhibitor. Natalia Ruiz-Lafuente, et al. PLoS One. 2014;9(10):e109533. PMC4184842, Figure 6
Text mining of the figure suggests these Homo sapiens genes: IL4R, ZAP70, JAK3, JAK1, SOCS1, IRS1, GRB2, HRAS, NFKBIA, STAT6

Caption: Adaptation of the pathway map entitled “Immune response_IL-4 – anti-apoptotic action” from MetaCore from Thomson Reuters. The map has been simplified leaving the minimal elements for activation of transcription factors essential in regulation of gene expression. ZAP-70 and its interactions with members of the pathway reported in the MetaCore database have been added to suggest its potential involvement in the pathway, and a link has been added for the reported interaction between NFκB and STAT6 . Red arrows indicate that IL4R, SOCS1, RPS6AK2, and NFKBIZ are components of the pathway identified as IL-4 upregulated targets in this study. Other genes of the pathway were significantly regulated by cell culture, such as AKT3 (up) and GRB2 (down).
